CPI-0610
Homo sapiens, Comparative Toxicogenomics Database, MeSH C000623150

CPI-0610 results in decreased expression of mRNA:
- IGF2BP1, MYCN (PMID 37246217)

CPI-0610 results in decreased expression of protein:
- IGF2BP1, MYCN (PMID 37246217)

Interactions in context:
- [CPI-0610 co-treated with Dasatinib] results in decreased expression of CCND1 protein (PMID 32927276)
- [rucaparib co-treated with CPI-0610] results in increased expression of H2AX protein (PMID 32927276)
- [rucaparib co-treated with Dasatinib co-treated with CPI-0610] results in increased expression of H2AX protein (PMID 32927276)
- [rucaparib co-treated with Dasatinib co-treated with CPI-0610] results in increased cleavage of PARP1 protein (PMID 32927276)
- [CPI-0610 co-treated with Dasatinib] results in decreased phosphorylation of SRC protein (PMID 32927276)

Effects on cell and tissue processes:
- 4-(2,6-dichlorobenzoylamino)-1H-pyrazole-3-carboxylic acid piperidin-4-ylamide promotes the reaction [[rucaparib co-treated with CPI-0610] results in decreased cell population proliferation], in Ovary, Cell Line, Tumor (PMID 32927276)
- [CPI-0610 co-treated with Dasatinib] results in decreased cell population proliferation, in Ovary, Cell Line, Tumor (PMID 32927276)
- Dasatinib promotes the reaction [[rucaparib co-treated with CPI-0610] results in decreased cell population proliferation], in Ovary, Cell Line, Tumor (PMID 32927276)
- [rucaparib co-treated with CPI-0610] results in decreased cell population proliferation, in Ovary, Cell Line, Tumor (PMID 32927276)
- 4-(2,6-dichlorobenzoylamino)-1H-pyrazole-3-carboxylic acid piperidin-4-ylamide promotes the reaction [CPI-0610 results in decreased cellular metabolic process], in Ovary, Cell Line, Tumor (PMID 32927276)
- CPI-0610 promotes the reaction [rucaparib results in decreased cellular metabolic process], in Ovary, Cell Line, Tumor (PMID 32927276)
- CPI-0610 results in decreased cellular metabolic process, in Ovary, Cell Line, Tumor (PMID 32927276)
- Dasatinib promotes the reaction [CPI-0610 results in decreased cellular metabolic process], in Ovary, Cell Line, Tumor (PMID 32927276)
- [rucaparib co-treated with CPI-0610] results in decreased cellular metabolic process, in Ovary, Cell Line, Tumor (PMID 32927276)
- talazoparib promotes the reaction [CPI-0610 results in decreased cellular metabolic process], in Ovary, Cell Line, Tumor (PMID 32927276)
